Fibroblasts secrete inflammatory factors
Fibroblast-Targeted Nanodelivery Systems: Mechanisms of Collagen Remodeling Regulation and Novel Strategies for Scar Repair. Junshan Lan, et al. Pharmaceutics. 2026 Feb;18(2). PMC12943864, F4

Fibroblasts secrete inflammatory factors. Fibroblasts release TNF-α, IL-6, and IL-1β, activating NF-κB, JNK, and STAT3 pathways to enhance proliferation, ECM synthesis, and inflammation. Immune cells amplify this response through a positive feedback loop, sustaining chronic inflammation and promoting pathological fibrosis. Created in BioRender. Huang, Q. (2026) https://BioRender.com/e3i6uv9

Possible Homo sapiens genes, matched automatically to the figure's text: NFKB1, MAPK8, MAPK9, MAPK10, TNF, STAT3, IL6, IL17A, IL18, IL12A, IL12B
